MNXR121735: RXN-4641.c

Reaction: adenosine (MNXM1105760) + FADH2 (MNXM1105762) + 3-methyl-2-butenal (MNXM1359) + 2 H(+) (MNXM1) = FAD (MNXM1364149) + N(6)-(Delta(2)-isopentenyl)adenosine (MNXM3661) + H2O (WATER)
Mass and charge balanced.
Compounds:
- adenosine (MNXM1105760; chebi:16335), C10H13N5O4, charge 0, SMILES NC1=NC=NC2=C1N=CN2[C@@H]1O[C@H](CO)[C@@H](O)[C@H]1O
- FADH2 (MNXM1105762; chebi:58307), C27H33N9O15P2, charge -2, SMILES CC1=CC2=C(C=C1C)N(C[C@H](O)[C@H](O)[C@H](O)COP(=O)([O-])OP(=O)([O-])OC[C@H]1O[C@@H](N3C=NC4=C3N=CN=C4N)[C@H](O)[C@@H]1O)C1=C(N2)C(=O)NC(=O)N1
- 3-methyl-2-butenal (MNXM1359; chebi:15825), C5H8O, charge 0, SMILES CC(C)=CC=O
- H(+) (MNXM1; mnx:PROTON), H, charge 1, SMILES [H+]
- FAD (MNXM1364149; chebi:57692), C27H33N9O15P2, charge 0, SMILES CC1=CC2=C(C=C1C)N(C[C@H](O)[C@H](O)[C@H](O)COP(=O)(O)OP(=O)(O)OC[C@H]1O[C@@H](N3C=NC4=C3N=CN=C4N)[C@H](O)[C@@H]1O)C1=NC(=O)NC(=O)C1=N2
- N(6)-(Delta(2)-isopentenyl)adenosine (MNXM3661; chebi:62881), C15H21N5O4, charge 0, SMILES CC(C)=CCNC1=NC=NC2=C1N=CN2[C@@H]1O[C@H](CO)[C@@H](O)[C@H]1O
- H2O (WATER; mnx:WATER), H2O, charge 0, SMILES [H]O[H]
EC numbers: 1.5.99; 1.5.99.12 (cytokinin dehydrogenase)

The same reaction in each source database:
- MetaCyc RXN-4641: isopentenyl adenosine + H2O + FAD + H+ => adenosine + 3-methylbut-2-enal + FADH2
- ModelSEED rxn23966 (RXN-4641.c): H2O + FAD + Isopentenyl adenosine = Adenosine + FADH2 + 3-Methylbut-2-enal
- ModelSEED rxn31889 (RXN-4641; rxn1166_v): H2O + FAD + Isopentenyl adenosine = Adenosine + FADH2 + 3-Methylbut-2-enal
- ModelSEED rxn31890 (RXN-4641; rxn1166_r): H2O + FAD + Isopentenyl adenosine = Adenosine + FADH2 + 3-Methylbut-2-enal
